GDP-mycosamine biosynthesis (MetaCyc pathway; reactions matched in BKMS-react)

- GDP-mannose 4,6-dehydratase (EC 4.2.1.47) [Homo sapiens GMDS; Mus musculus Gmds; Escherichia coli K-12 gmd; Arabidopsis thaliana GMD1, MUR1]: GDP-alpha-D-mannose = GDP-4-dehydro-alpha-D-rhamnose + H2O
   note: natural substrates
   ids: KEGG R00888; MetaCyc GDPMANDEHYDRA-RXN; SABIO-RK 588; BRENDA BR426
-  (EC 2.6.1): GDP-3-dehydro-6-deoxy-alpha-D-mannose + aminated amino group donor = GDP-mycosamine + deaminated amino group donor
   note: natural substrates, generic
   ids: MetaCyc RXN-15970
- no enzyme assigned: GDP-4-dehydro-alpha-D-rhamnose = GDP-3-dehydro-6-deoxy-alpha-D-mannose
   note: natural substrates
   ids: MetaCyc RXN-15969
Gene names in square brackets are Swiss-Prot proteins with that EC number.